Pathway figure: Integrated metabolomic and transcriptomic analyses reveal different metabolite biosynthesis profiles of Juglans mandshurica in shade
Paper: Integrated metabolomic and transcriptomic analyses reveal different metabolite biosynthesis profiles of Juglans mandshurica in shade. Xinxin Zhang, et al. Front Plant Sci. 2022;13:991874. PMC9552962, F11

Caption: The expression of genes in the flavonoid biosynthetic pathways of J. mandshurica under shade. Reconstruction of the flavonoid biosynthetic pathway with the differentially expressed structural genes and the differentially accumulated metabolites (DAMs) in the flavonoid biosynthetic pathway. The color scale from Min (blue) to Max (red) refers to the metabolite contents from low to high. The cluster marker on the right side of the heatmap represents the names of each metabolite. N: natural sunlight. L50: 50% sunlight to go through. L20: 20% sunlight to go through. CHS, chalcone synthase; CHI, chalcone isomerase; F3H, naringenin 3-dioxygenase; FLS, flavonol synthase; F3’5’H, flavonoid 3′,5′-hydroxylase; F3’H, flavonoid 3′-monooxygenase; FLS, flavonol synthase; DFR, bifunctional dihydroflavonol 4-reductase/flavanone 4-reductase; ANS, anthocyanidin synthase; LAR, leucoanthocyanidin reductase.
